Reaction: glutathione disulfide + ROH + H2O = 2 glutathione + ROOH
Not balanced or not checked.
Compounds:
- glutathione disulfide (MNXM1371191; chebi:58297), C20H30N6O12S2, charge -2, SMILES [NH3+][C@@H](CCC(=O)N[C@@H](CSSC[C@H](NC(=O)CC[C@H]([NH3+])C(=O)[O-])C(=O)NCC(=O)[O-])C(=O)NCC(=O)[O-])C(=O)[O-]
- ROH (MNXM162349; keggC:C01335), H4O*, charge 0, SMILES [H]O[*]([H])([H])[H]
- H2O (WATER; mnx:WATER), H2O, charge 0, SMILES [H]O[H]
- glutathione (MNXM490899; chebi:57925), C10H16N3O6S, charge -1, SMILES [NH3+][C@@H](CCC(=O)N[C@@H](CS)C(=O)NCC(=O)[O-])C(=O)[O-]
- ROOH (MNXM730050; keggC:C15498), H4O2*, charge 0, SMILES [H]OO[*]([H])([H])[H]

The same reaction in each source database:
- KEGG: 2 Glutathione + ROOH <=> Glutathione disulfide + H2O + ROH

Names: glutathione:hydroperoxide oxidoreductase; glutathione-dependent peroxiredoxin
EC numbers: 1.11.1.27 (glutathione-dependent peroxiredoxin)
Source identifiers: KEGG R12578
MetaNetX MNXR192715
